KLRD1+KLRC1
Organism: Homo sapiens

Ligands in cell-cell communication lists:
1. HLA-E (HLA class I histocompatibility antigen, alpha chain E): listed by CellChatDB v2, CellPhoneDB v5, ICELLNET v2; MHC-I signalling; cell-cell contact; Signaling by HLA; ligand-receptor; HLA recognition; PMID 28484462, 15771571, 20567250, 11513152